# Keratin-1 - Keratin-10 dimer complex
Organism: Mus musculus
Complex Portal accession: CPX-5871
Also called: K1/K10 complex
Assembly: Heterodimer

Part of the intermediate filaments of the cytoskeleton. Mostly found in skin.

Properties: Acidic (type I) and basic (type II) keratin proteins bind each other to form acidic-basic heterodimers that have a tri-domain structure: a head, a central rod, and a tail domain. Heterodimers associate to make keratin filaments (heteropolymers).

Gene Ontology: keratin filament (GO:0045095)

Components:
Krt10 (Keratin, type I cytoskeletal 10, UniProt P02535), 1 copy
Krt1 (Keratin, type II cytoskeletal 1, UniProt P04104), 1 copy

Evidence: biological system reconstruction evidence based on orthology evidence used in manual assertion (ECO:0005544)
References: PMID 26181054, PMID 27595935